Deposition of ionizing energy leading to population decline via inhibition of photosynthesis
Adverse outcome pathway 386, AOP-Wiki. Short name: Deposition of ionizing energy leading to population decline via photosynthesis inhibition

Abstract:
Ionising and non-ionizing radiation may excite and/or ionize intracellular water molecules to increase production of reactive oxygen species (ROS) in cells of primary producers. Such excessive ROS production can trigger oxidative damage of proteins (such as the D1 protein) in photosystem II (PSII) reaction centers and result in a reduction in PSII efficiency, total photosynthesis and ATP production. Reduction in the ATP pool may consequently reduce available energy to support development (size and weight) and/or reproduction (number of organisms and/or leaves) to reduce the overall population.

Events in order:
1. Molecular initiating event: Deposition of Energy [molecular level]
2. Key event: Increase, Reactive oxygen species [cellular level]
3. Key event: Increase, D1 protein deactivation [cellular level]
4. Key event: Decrease, Photosystem II efficiency [cellular level]
5. Key event: Decrease, Photosynthesis [cellular level]
6. Key event: Decrease, ATP production [cellular level]
7. Adverse outcome: Decrease, Reproduction [individual level]
8. Adverse outcome: Decrease, Population growth rate [population level]

Causal links:
- Deposition of Energy -> Increase, Reactive oxygen species (adjacent, evidence high, quantitative understanding high)
- Increase, Reactive oxygen species -> Increase, D1 protein deactivation (adjacent, evidence high, quantitative understanding high)
- Increase, Reactive oxygen species -> Decrease, Photosystem II efficiency (adjacent, evidence high, quantitative understanding high)
- Decrease, Photosystem II efficiency -> Decrease, Photosynthesis (adjacent, evidence high, quantitative understanding high)
- Decrease, Photosynthesis -> Decrease, ATP production (adjacent, evidence high, quantitative understanding high)
- Decrease, Photosynthesis -> Decrease, Population growth rate (adjacent, evidence high, quantitative understanding high)
- Decrease, ATP production -> Decrease, Reproduction (adjacent, evidence moderate, quantitative understanding moderate)
- Decrease, Reproduction -> Decrease, Population growth rate (adjacent, evidence high, quantitative understanding high)

Prototypical stressors: Ionizing Radiation; Gamma radiation; Ultraviolet B radiation

Taxa (evidence): Lemna minor, Chlamydomonas reinhardtii
Life stages: Adult, reproductively mature (high)
Sex: Unspecific (high), Hermaphrodite (low)

Evidence for chemical initiation (Deposition of Energy):
It is well documented that ionizing radiation( (eg. X-rays, gamma, photons, alpha, beta, neutrons, heavy ions) leads to energy deposition on the atoms and molecules of the substrate. Many studies, have demonstrated that the type of radiation and distance from source has an impact on the pattern of energy deposition (Alloni, et al. 2014). High linear energy transfer (LET) radiation has been associated with higher-energy deposits (Liamsuwan et al., 2014) that are more densely-packed and cause more complex effects within the particle track (Hada and Georgakilas, 2008; Okayasu, 2012ab; Lorat et al., 2015; Nikitaki et al., 2016) in comparison to low LET radiation. Parameters such as mean lineal energy, dose mean lineal energy, frequency mean specific energy and dose mean specific energy can impact track structure of the traversed energy into a medium (Friedland et al., 2017). The detection of energy deposition by ionizing radiation can be demonstrated with the use of fluorescent nuclear track detectors (FNTDs). FNTDs used in conjunction with fluorescent microscopy, are able to visualize radiation tracks produced by ionizing radiation (Niklas et al., 2013; Kodaira et al., 2015; Sawakuchi and Akselrod, 2016). In addition, these FNTD chips can quantify the LET of primary and secondary radiation tracks up to 0.47 keV/um (Sawakuchi and Akselrod, 2016). This co-visualization of the radiation tracks and the cell markers enable the mapping of the radiation trajectory to specific cellular compartments, and the identification of accrued damage (Niklas et al., 2013; Kodaira et al., 2015). There are no known chemical initiators or prototypes that can mimic the MIE.

Regulatory relevance (Decrease, Population growth rate):
Maintenance of sustainable fish and wildlife populations (i.e., adequate to ensure long-term delivery of valued ecosystem services) is a widely accepted regulatory goal upon which risk assessments and risk management decisions are based.

Overall assessment:
The evidence for the MIE, KE and AO were considered Moderate to High for all Key Events and Key Event Relationships. The overall assessment of the AOP were considered moderate.

Domain of applicability:
Taxonomic: all primary producers
Life stage: all stages
Sex: both genders (dioecious plants) and not relevant (hermaphrodites)
Stressors: Ionizing radiation

Essentiality of the key events:
The essentiality of all key events was considered as Moderate to High. Essentiality evaluations were mainly based on specifically designed studies demonstrating the expected effect pattern predicted by the AOP to occur after exposure to Cobalt-60 external radiation.

Weight of evidence:
Biological Plausibility:
Empirical Evidence:
Overall confidence in the AOP:

Known modulating factors:
Modulating Factor (MF) | Influence or Outcome | KER(s) involved
| |

Quantitative considerations:
Quantitative data were generated in studies with Lemna minor and the freshwater algae Chlamydomonas reinhardtii exposed to external gamma radiation from a Cobalt-60 source and artifical ultraviolet B radiation (UVB). The quantitative understanding of the AOP was therefore considered to be Moderate for these species and stressors.

References:
Xie, L., Solhaug, K. A., Song, Y., Brede, D. A., Lind, O. C., Salbu, B., & Tollefsen, K. E. (2019). Modes of action and adverse effects of gamma radiation in an aquatic macrophyte Lemna minor. Science of the Total Environment, 680, 23-34.
T. Gomes, L. Xie, D. Brede, O.-C. Lind, K.A. Solhaug, B. Salbu, K.E. Tollefsen (2017). Sensitivity of the green algae Chlamydomonas reinhardtii to gamma radiation: photosynthetic performance and ROS formation. Aquat. Toxicol., 183 (2017), pp. 1-10.
Xie, L., Solhaug, K. A., Song, Y., Johnsen, B., Olsen, J. E., & Tollefsen, K. E. (2020). Effects of artificial ultraviolet B radiation on the macrophyte Lemna minor: a conceptual study for toxicity pathway characterization. Planta, 252(5), 1-18.